Category: Unknown
Organism: Homo sapiens
Source: TopDB, membrane

Members (530):
1. ABCA3, ABCA4, ABCA6, ABCA9, ABCB11, ABCC2, ACACB, ACER2, ACKR1, ACVR1, ADAM15, ADAM17, ADAM33, ADAM8, ADAMTS13, ADAMTS4, ADGRG4, ADGRL2, AGT, AIFM1, ANKRD22, ANKRD27, APH1B, APMAP, APOL1, APOL2, AQP10, AQP2, AQP5, AREG, ARSD, ASGR1, ASGR2, ASTN2, ATG9A, ATG9B, ATP10B, ATP1B3, ATP5MC1, ATP5MJ, ATP5MK, ATP6V0A1, ATP6V0B, ATP6V0C, ATP6V0E1, ATP8A1, ATRAID, B3GAT1, B3GAT2, B3GNT2
2. B4GALT4, BCAM, BCL2L10, BCR, BTN1A1, BTN2A1, C8B, C9, CA14, CA9, CACHD1, CACNA1B, CACNA1D, CACNA1E, CACNA1I, CACNA2D1, CACNA2D2, CACNG2, CALHM5, CAMP, CD101, CD151, CD1E, CD207, CD244, CD276, CD28, CD302, CD38, CD46, CD69, CD7, CD80, CD83, CD93, CD96, CD99, CDH5, CDHR2, CDHR5, CDY2A, CEACAM3, CFTR, CHRNA1, CHRNA7, CHRNA9, CHST11, CHST7, CLCN5, CLCN6
3. CLCNKA, CLDN18, CLDN4, CLDND1, CLEC10A, CLEC1B, CLEC9A, CLN5, CLPTM1, CLSTN1, CLSTN3, CNIH3, CNTNAP4, COL14A1, COL17A1, COLEC12, COMTD1, CR1, CRB1, CRB2, CRB3, CSF2RB, CSMD1, CUTA, DBH, DCBLD1, DCBLD2, DCC, DISP1, DLK1, DLL1, DPEP1, DPEP2, DPY19L4, DUOX1, DUOXA1, ECM1, EFNB3, EGF, EMP3, ENPP2, ENTPD1, ENTPD4, ENTPD5, ENTPD6, EPB41L3, EPCAM, EPDR1, EPGN, EPHB6
4. ERGIC3, ESAM, F10, F11R, F3, FAM171A2, FAM20C, FAM234A, FAM3D, FAP, FAT3, FER1L6, FGL2, FIBCD1, FKBP8, FKRP, FLT3, FTH1P19, FXYD2, FZD6, GAA, GABRA1, GABRA5, GABRB2, GABRB3, GABRG2, GALNT10, GALNT12, GALNT4, GALNT7, GGT2P, GGT3P, GGT5, GIMAP2, GLCE, GLG1, GLIPR1, GLRA1, GLRA2, GLRA3, GLRB, GLT8D1, GLTPD2, GNPTAB, GNS, GOLGA5, GP1BA, GP1BB, GP2, GP5
5. GP9, GPA33, GPER1, GPIHBP1, GPR161, GPR180, GRIN2A, GXYLT1, HAVCR2, HEPACAM, HEPHL1, HEXB, HIGD1A, HIGD1B, HLA-DMB, HRK, HS3ST3A1, HTRA2, HYAL4, ICAM1, ICAM2, ICAM3, ICAM5, IFI27L1, IFNLR1, IGF2R, IGSF3, IL10RB, IL11RA, IL12RB1, IL13, IL13RA1, IL13RA2, IL18R1, IL1R1, IL1RL2, IL20RA, IL20RB, IL21R, IL25, IL27RA, IL2RA, IL3RA, IL5RA, INSRR, ITFG1, ITGA1, ITGA11, ITGA2, ITGA2B
6. ITGA4, ITGA7, ITGA9, ITGAX, JAG2, JOSD2, KCNC4, KCNH5, KCNH6, KCNJ11, KCNJ2, KCNJ3, KCNJ8, KCNK10, KCNMB2, KCNMB4, KCNN2, KCNQ4, KIAA0319L, KLRB1, KRTCAP2, LAMP3, LILRB5, LMAN2, LMTK2, LPAR1, LRFN2, LRFN5, LRRC4, LRRC4C, LTB, LTBR, LY75, MADCAM1, MAN2A1, MANEA, MBTPS2, MCAM, MCEMP1, MCL1, MCOLN1, MCTP2, MEGF8, MEP1A, MET, MGAM, MGAT2, MGAT5, MICU3, MLC1
7. MMD2, MPZL1, MPZL2, MRC2, MS4A2, MSR1, MST1R, MT-ATP8, MTX1, MUSK, NAALADL1, NAALADL2, NAXD, NCSTN, NINJ2, NOX1, NOX5, NPC1, NPC1L1, NRP1, NRP2, NRXN1, NRXN3, NT5C3A, NTRK3, NUP210, OGFOD3, OPN1LW, OSMR, OSTC, OTOA, PDE3B, PDPN, PDZK1IP1, PGAP4, PILRB, PKD2, PKD2L1, PLAAT2, PLAAT4, PLBD2, PLEKHB2, PLSCR4, PLXDC2, PLXNC1, PODXL2, POM121, POMGNT1, PON3, PPIB
8. PRLR, PROCR, PRPH2, PSEN1, PTGES, PTK7, PTPRB, PTPRD, PTPRF, PTPRG, PTPRH, PTPRN, PTPRN2, PTPRO, PTPRQ, PTPRT, PTTG1IP, QPCTL, QSOX1, RAMP1, RAMP2, RHAG, RHCE, RHO, RNASEK, RNF130, ROBO2, ROBO3, ROBO4, ROM1, ROR1, RPN1, RPN2, RYK, SCNN1A, SCNN1B, SCNN1G, SCO1, SDC1, SDC2, SDC4, SEL1L2, SELPLG, SEMA4B, SEMA4C, SEMA5A, SGMS1, SI, SIDT1, SIGLEC5
9. SIGLEC7, SIGLEC8, SIL1, SIRPA, SIRPG, SLAMF7, SLC10A2, SLC10A6, SLC11A1, SLC13A1, SLC13A2, SLC14A2, SLC15A1, SLC18A2, SLC18A3, SLC19A3, SLC1A4, SLC22A12, SLC25A17, SLC26A3, SLC30A7, SLC30A8, SLC30A9, SLC3A2, SLC44A4, SLC4A2, SLC4A5, SLC5A1, SLC5A2, SLC5A7, SLC5A8, SLC6A20, SLC7A5, SLC7A9, SLC9A3, SLC9A9, SLITRK1, SMOX, SMPD1, SMPD3, SORL1, SPINT1, SPN, SPPL2A, SPRING1, ST14, ST3GAL6, ST6GALNAC2, ST8SIA3, STAB1
10. STARD3, STARD3NL, STS, STT3A, STT3B, STX10, STX6, SUCO, SUSD1, SV2A, SV2C, SYNGR1, SYPL1, SYT1, SYT4, SYT5, TACSTD2, TAS2R14, TAS2R19, TAS2R20, TAS2R30, TAS2R46, TBC1D20, TDRKH, THBD, TLR10, TLR2, TM4SF1, TM4SF4, TM9SF3, TMBIM4, TMCO3, TMED2, TMEFF2, TMEM106B, TMEM131, TMEM141, TMEM14A, TMEM14C, TMEM245, TMEM26, TMEM30A, TMEM45A, TMEM59, TMEM62, TMPRSS15, TMTC3, TNFRSF10B, TNFRSF12A, TNFRSF13B
11. TNFRSF13C, TNFRSF4, TNFSF13, TNFSF15, TNFSF4, TNFSF9, TOR1B, TPCN2, TRPC1, TRPV1, TRPV3, TRPV5, TSLP, TSPAN3, TSPAN4, TSPAN8, TXNDC15, UGT8, VAMP2, VAMP7, VASN, VRK2, VSIG4, VTI1B, WBP1, WLS, WNT2B, XYLT1, ZDHHC17, ZDHHC20